Pathway figure: mTORC2 Phosphorylation of Akt1: A Possible Mechanism for Hydrogen Sulfide-Induced Cardioprotection
Paper: mTORC2 Phosphorylation of Akt1: A Possible Mechanism for Hydrogen Sulfide-Induced Cardioprotection. Yue Zhou, et al. PLoS One. 2014;9(6):e99665. PMC4064967, Figure 8

Caption: In addition to PI3K regulation, H2S increases cell survival through mTORC2-mediated activation of Akt/Bim and Bcl-2 pro-survival cell signaling pathway. PI3K generates PIP3 from PIP2. PIP3 recruits Akt to the membrane and where Akt is phosphorylated by mTORC2. Solid lines indicate positive and dotted lines negative findings in H2S-induced cardioprotection. PP242 inhibits mTORC2 induced Akt phosphorylation, Bcl-2 expression and Bim phosphorylation.
